Organism: Saccharomyces cerevisiae S288C
Source: Saccharomyces Genome Database (part 2 of 2)

- CDC11 (YJR076C), septin CDC11: chromatin immunoprecipitation-chip, cellular response to heat
- YJR096W, aldo-keto reductase superfamily protein: chromatin immunoprecipitation-chip, cellular response to heat
- SOD1 (YJR104C), superoxide dismutase SOD1: chromatin immunoprecipitation-chip, cellular response to heat
- ADO1 (YJR105W), adenosine kinase: chromatin immunoprecipitation-chip, cellular response to heat
- ENT3 (YJR125C), Ent3p: chromatin immunoprecipitation-chip, cellular response to heat
- RSF2 (YJR127C), Rsf2p: chromatin immunoprecipitation-chip, cellular response to heat
- DAN1 (YJR150C), Dan1p: chromatin immunoprecipitation-chip, cellular response to heat
- LAC1 (YKL008C), sphingosine N-acyltransferase LAC1: chromatin immunoprecipitation-chip, cellular response to heat
- GPX1 (YKL026C), glutathione peroxidase GPX1: chromatin immunoprecipitation-chip, cellular response to heat
- IXR1 (YKL032C), DNA-binding transcription repressor IXR1: chromatin immunoprecipitation-chip, cellular response to heat
- TUL1 (YKL034W), ubiquitin-protein ligase TUL1: chromatin immunoprecipitation-chip, cellular response to heat
- AIM26 (YKL037W), Aim26p: chromatin immunoprecipitation-chip, cellular response to heat
- YET1 (YKL065C), Yet1p: chromatin immunoprecipitation-chip, cellular response to heat
- SRX1 (YKL086W), sulfiredoxin: chromatin immunoprecipitation-chip, cellular response to heat
- YKL091C, phosphatidylinositol/phosphatidylcholine-binding protein: chromatin immunoprecipitation-chip, cellular response to heat
- CWP1 (YKL096W), Cwp1p: chromatin immunoprecipitation-chip, cellular response to heat
- APE1 (YKL103C), metalloaminopeptidase APE1: chromatin immunoprecipitation-chip, cellular response to heat
- MRP8 (YKL142W), Mrp8p: chromatin immunoprecipitation-chip, cellular response to heat
- AVT3 (YKL146W), Avt3p: chromatin immunoprecipitation-chip, cellular response to heat
- SDH1 (YKL148C), succinate dehydrogenase flavoprotein subunit SDH1: chromatin immunoprecipitation-chip, cellular response to heat
- MCR1 (YKL150W), cytochrome-b5 reductase: chromatin immunoprecipitation-chip, cellular response to heat
- NNR2 (YKL151C), NADHX dehydratase: chromatin immunoprecipitation-chip, cellular response to heat
- UTH1 (YKR042W), SUN family protein UTH1: chromatin immunoprecipitation-chip, cellular response to heat
- PLN1 (YKR046C), Pln1p: chromatin immunoprecipitation-chip, cellular response to heat
- FMP46 (YKR049C), putative redox protein: chromatin immunoprecipitation-chip, cellular response to heat
- PTR2 (YKR093W), Ptr2p: chromatin immunoprecipitation-chip, cellular response to heat
- HSP104 (YLL026W), chaperone ATPase HSP104: chromatin immunoprecipitation-chip, cellular response to heat
- FRA1 (YLL029W), aminopeptidase P: chromatin immunoprecipitation-chip, cellular response to heat
- UBI4 (YLL039C), ubiquitin: chromatin immunoprecipitation-chip, cellular response to heat
- SDH2 (YLL041C), succinate dehydrogenase iron-sulfur protein subunit SDH2: chromatin immunoprecipitation-chip, cellular response to heat
- YBT1 (YLL048C), bile acid-transporting ATPase YBT1: chromatin immunoprecipitation-chip, cellular response to heat
- GTT2 (YLL060C), glutathione transferase GTT2: chromatin immunoprecipitation-chip, cellular response to heat
- IZH3 (YLR023C), Izh3p: chromatin immunoprecipitation-chip, cellular response to heat
- AAT2 (YLR027C), aspartate transaminase AAT2: chromatin immunoprecipitation-chip, cellular response to heat
- PER33 (YLR064W), Per33p: chromatin immunoprecipitation-chip, cellular response to heat
- GAL2 (YLR081W), galactose permease GAL2: chromatin immunoprecipitation-chip, cellular response to heat
- XDJ1 (YLR090W), Xdj1p: chromatin immunoprecipitation-chip, cellular response to heat
- SUL2 (YLR092W), sulfate permease: chromatin immunoprecipitation-chip, cellular response to heat
- ICT1 (YLR099C), lysophosphatidic acid acyltransferase ICT1: chromatin immunoprecipitation-chip, cellular response to heat
- MIM2 (YLR099W-A), Mim2p: chromatin immunoprecipitation-chip, cellular response to heat
- YLR108C, uncharacterized protein: chromatin immunoprecipitation-chip, cellular response to heat
- MSL5 (YLR116W), mRNA splicing protein MSL5: chromatin immunoprecipitation-chip, cellular response to heat
- YPS1 (YLR120C), aspartyl protease: chromatin immunoprecipitation-chip, cellular response to heat
- ACE2 (YLR131C), DNA-binding transcription factor ACE2: chromatin immunoprecipitation-chip, cellular response to heat
- TIS11 (YLR136C), Tis11p: chromatin immunoprecipitation-chip, cellular response to heat
- GID11 (YLR149C), Gid11p: chromatin immunoprecipitation-chip, cellular response to heat
- UPS2 (YLR168C), Ups2p: chromatin immunoprecipitation-chip, cellular response to heat
- YLR177W, uncharacterized protein: chromatin immunoprecipitation-chip, cellular response to heat
- TFS1 (YLR178C), Tfs1p: chromatin immunoprecipitation-chip, cellular response to heat
- TUB4 (YLR212C), gamma-tubulin: chromatin immunoprecipitation-chip, cellular response to heat
- YLR227W-B, gag-pol fusion protein: chromatin immunoprecipitation-chip, cellular response to heat
- ECM22 (YLR228C), Ecm22p: chromatin immunoprecipitation-chip, cellular response to heat
- IRC20 (YLR247C), E3 ubiquitin-protein ligase IRC20: chromatin immunoprecipitation-chip, cellular response to heat
- YLR257W, uncharacterized protein: chromatin immunoprecipitation-chip, cellular response to heat
- GSY2 (YLR258W), glycogen (starch) synthase GSY2: chromatin immunoprecipitation-chip, cellular response to heat
- HSP60 (YLR259C), chaperone ATPase HSP60: chromatin immunoprecipitation-chip, cellular response to heat
- PDR8 (YLR266C), Pdr8p: chromatin immunoprecipitation-chip, cellular response to heat
- NNT1 (YLR285W), S-adenosylmethionine-dependent methyltransferase: chromatin immunoprecipitation-chip, cellular response to heat
- ECM38 (YLR299W), gamma-glutamyltransferase: chromatin immunoprecipitation-chip, cellular response to heat
- ACO1 (YLR304C), aconitate hydratase ACO1: chromatin immunoprecipitation-chip, cellular response to heat
- ATG39 (YLR312C), Atg39p: chromatin immunoprecipitation-chip, cellular response to heat
- MRPL15 (YLR312W-A), mitochondrial 54S ribosomal protein mL57 MRPL15: chromatin immunoprecipitation-chip, cellular response to heat
- TMA10 (YLR327C), Tma10p: chromatin immunoprecipitation-chip, cellular response to heat
- NMA1 (YLR328W), nicotinamide-nucleotide adenylyltransferase NMA1: chromatin immunoprecipitation-chip, cellular response to heat
- LUG1 (YLR352W), Lug1p: chromatin immunoprecipitation-chip, cellular response to heat
- RPN13 (YLR421C), proteasome regulatory particle lid subunit RPN13: chromatin immunoprecipitation-chip, cellular response to heat
- TDA5 (YLR426W), Tda5p: chromatin immunoprecipitation-chip, cellular response to heat
- CAR2 (YLR438W), ornithine-oxo-acid transaminase: chromatin immunoprecipitation-chip, cellular response to heat
- FMP27 (YLR454W), Fmp27p: chromatin immunoprecipitation-chip, cellular response to heat
- PDP3 (YLR455W), Pdp3p: chromatin immunoprecipitation-chip, cellular response to heat
- YPT7 (YML001W), Rab family GTPase YPT7: chromatin immunoprecipitation-chip, cellular response to heat
- GLO1 (YML004C), lactoylglutathione lyase GLO1: chromatin immunoprecipitation-chip, cellular response to heat
- SRC1 (YML034W), Src1p: chromatin immunoprecipitation-chip, cellular response to heat
- CGI121 (YML036W), Cgi121p: chromatin immunoprecipitation-chip, cellular response to heat
- YML054C-A, uncharacterized protein: chromatin immunoprecipitation-chip, cellular response to heat
- TAF13 (YML098W), Taf13p: chromatin immunoprecipitation-chip, cellular response to heat
- TSL1 (YML100W), trehalose 6-phosphate synthase/phosphatase complex subunit: chromatin immunoprecipitation-chip, cellular response to heat
- YML100W-A, uncharacterized protein: chromatin immunoprecipitation-chip, cellular response to heat
- CUE4 (YML101C), Cue4p: chromatin immunoprecipitation-chip, cellular response to heat
- NDI1 (YML120C), NADH-ubiquinone reductase (H(+)-translocating) NDI1: chromatin immunoprecipitation-chip, cellular response to heat
- GTR1 (YML121W), Rag GTPase GTR1: chromatin immunoprecipitation-chip, cellular response to heat
- RSC9 (YML127W), Rsc9p: chromatin immunoprecipitation-chip, cellular response to heat
- MSC1 (YML128C), double-strand break repair enhancer MSC1: chromatin immunoprecipitation-chip, cellular response to heat
- ERO1 (YML130C), ER oxidoreductin: chromatin immunoprecipitation-chip, cellular response to heat
- YMR001C-A, uncharacterized protein: chromatin immunoprecipitation-chip, cellular response to heat
- MIX17 (YMR002W), Mix17p: chromatin immunoprecipitation-chip, cellular response to heat
- PLB1 (YMR008C), lysophospholipase: chromatin immunoprecipitation-chip, cellular response to heat
- PEX12 (YMR026C), ubiquitin-protein ligase peroxin 12: chromatin immunoprecipitation-chip, cellular response to heat
- YMR027W, putative methyltransferase: chromatin immunoprecipitation-chip, cellular response to heat
- RSF1 (YMR030W), Rsf1p: chromatin immunoprecipitation-chip, cellular response to heat
- EIS1 (YMR031C), Eis1p: chromatin immunoprecipitation-chip, cellular response to heat
- MOT3 (YMR070W), Mot3p: chromatin immunoprecipitation-chip, cellular response to heat
- SDD2 (YMR074C), Sdd2p: chromatin immunoprecipitation-chip, cellular response to heat
- ADH3 (YMR083W), alcohol dehydrogenase ADH3: chromatin immunoprecipitation-chip, cellular response to heat
- YMR090W, uncharacterized protein: chromatin immunoprecipitation-chip, cellular response to heat
- PGM2 (YMR105C), phosphoglucomutase PGM2: chromatin immunoprecipitation-chip, cellular response to heat
- YMR105W-A, uncharacterized protein: chromatin immunoprecipitation-chip, cellular response to heat
- MED11 (YMR112C), Med11p: chromatin immunoprecipitation-chip, cellular response to heat
- NCW1 (YMR122W-A), Ncw1p: chromatin immunoprecipitation-chip, cellular response to heat
- GID8 (YMR135C), glucose-induced degradation complex subunit GID8: chromatin immunoprecipitation-chip, cellular response to heat
- RIM11 (YMR139W), serine/threonine protein kinase RIM11: chromatin immunoprecipitation-chip, cellular response to heat
- SIP5 (YMR140W), Sip5p: chromatin immunoprecipitation-chip, cellular response to heat
- HLJ1 (YMR161W), type I HSP40 co-chaperone HLJ1: chromatin immunoprecipitation-chip, cellular response to heat
- ALD3 (YMR169C), aldehyde dehydrogenase (NAD(+)) ALD3: chromatin immunoprecipitation-chip, cellular response to heat
- DDR48 (YMR173W), DNA damage-responsive protein 48: chromatin immunoprecipitation-chip, cellular response to heat
- YMR181C, uncharacterized protein: chromatin immunoprecipitation-chip, cellular response to heat
- MRPS17 (YMR188C), mitochondrial 37S ribosomal protein uS17m MRPS17: chromatin immunoprecipitation-chip, cellular response to heat
- GCV2 (YMR189W), glycine decarboxylase subunit P: chromatin immunoprecipitation-chip, cellular response to heat
- SPG5 (YMR191W), Spg5p: chromatin immunoprecipitation-chip, cellular response to heat
- GYL1 (YMR192W), Gyl1p: chromatin immunoprecipitation-chip, cellular response to heat
- CMC4 (YMR194C-B), Cmc4p: chromatin immunoprecipitation-chip, cellular response to heat
- ICY1 (YMR195W), Icy1p: chromatin immunoprecipitation-chip, cellular response to heat
- ORA1 (YMR226C), oxidoreductase: chromatin immunoprecipitation-chip, cellular response to heat
- ZRC1 (YMR243C), Zn(2+) transporter ZRC1: chromatin immunoprecipitation-chip, cellular response to heat
- HOR7 (YMR251W-A), Hor7p: chromatin immunoprecipitation-chip, cellular response to heat
- TPS3 (YMR261C), trehalose 6-phosphate synthase/phosphatase complex subunit: chromatin immunoprecipitation-chip, cellular response to heat
- YMR262W, putative endodeoxyribonuclease: chromatin immunoprecipitation-chip, cellular response to heat
- YMR265C, uncharacterized protein: chromatin immunoprecipitation-chip, cellular response to heat
- RSN1 (YMR266W), Rsn1p: chromatin immunoprecipitation-chip, cellular response to heat
- CAT8 (YMR280C), DNA-binding transcription factor CAT8: chromatin immunoprecipitation-chip, cellular response to heat
- GPI12 (YMR281W), N-acetylglucosaminylphosphatidylinositol deacetylase: chromatin immunoprecipitation-chip, cellular response to heat
- TGL3 (YMR313C), bifunctional triglyceride lipase/lysophosphatidylethanolamine acyltransferase: chromatin immunoprecipitation-chip, cellular response to heat
- YMR315W, uncharacterized protein: chromatin immunoprecipitation-chip, cellular response to heat
- LST8 (YNL006W), TOR complex subunit LST8: chromatin immunoprecipitation-chip, cellular response to heat
- PBI2 (YNL015W), Pbi2p: chromatin immunoprecipitation-chip, cellular response to heat
- HHF2 (YNL030W), histone H4: chromatin immunoprecipitation-chip, cellular response to heat
- HHT2 (YNL031C), histone H3: chromatin immunoprecipitation-chip, cellular response to heat
- IDH1 (YNL037C), isocitrate dehydrogenase (NAD(+)) IDH1: chromatin immunoprecipitation-chip, cellular response to heat
- POR1 (YNL055C), porin POR1: chromatin immunoprecipitation-chip, cellular response to heat
- APJ1 (YNL077W), Apj1p: chromatin immunoprecipitation-chip, cellular response to heat
- TPM1 (YNL079C), tropomyosin TPM1: chromatin immunoprecipitation-chip, cellular response to heat
- TCB2 (YNL087W), tricalbin: chromatin immunoprecipitation-chip, cellular response to heat
- PLS1 (YNL097C-B), Pls1p: chromatin immunoprecipitation-chip, cellular response to heat
- RAS2 (YNL098C), Ras family GTPase RAS2: chromatin immunoprecipitation-chip, cellular response to heat
- MIC27 (YNL100W), Mic27p: chromatin immunoprecipitation-chip, cellular response to heat
- ESBP6 (YNL125C), Esbp6p: chromatin immunoprecipitation-chip, cellular response to heat
- TOM22 (YNL131W), Tom22p: chromatin immunoprecipitation-chip, cellular response to heat
- PGA2 (YNL149C), Pga2p: chromatin immunoprecipitation-chip, cellular response to heat
- IGO1 (YNL157W), phosphatase regulator: chromatin immunoprecipitation-chip, cellular response to heat
- CBK1 (YNL161W), serine/threonine protein kinase CBK1: chromatin immunoprecipitation-chip, cellular response to heat
- YNL193W, uncharacterized protein: chromatin immunoprecipitation-chip, cellular response to heat
- PDR16 (YNL231C), phosphatidylinositol transporter: chromatin immunoprecipitation-chip, cellular response to heat
- ZWF1 (YNL241C), glucose-6-phosphate dehydrogenase: chromatin immunoprecipitation-chip, cellular response to heat
- GOR1 (YNL274C), glyoxylate reductase: chromatin immunoprecipitation-chip, cellular response to heat
- HCH1 (YNL281W), Hch1p: chromatin immunoprecipitation-chip, cellular response to heat
- PCL1 (YNL289W), Pcl1p: chromatin immunoprecipitation-chip, cellular response to heat
- CIT1 (YNR001C), citrate (Si)-synthase CIT1: chromatin immunoprecipitation-chip, cellular response to heat
- YNR014W, uncharacterized protein: chromatin immunoprecipitation-chip, cellular response to heat
- EGO4 (YNR034W-A), Ego4p: chromatin immunoprecipitation-chip, cellular response to heat
- TAT2 (YOL020W), aromatic amino acid transmembrane transporter TAT2: chromatin immunoprecipitation-chip, cellular response to heat
- OPI10 (YOL032W), Opi10p: chromatin immunoprecipitation-chip, cellular response to heat
- PRE6 (YOL038W), proteasome core particle subunit alpha 4: chromatin immunoprecipitation-chip, cellular response to heat
- LDS2 (YOL047C), Lds2p: chromatin immunoprecipitation-chip, cellular response to heat
- PHM7 (YOL084W), Phm7p: chromatin immunoprecipitation-chip, cellular response to heat
- ADH1 (YOL086C), alcohol dehydrogenase ADH1: chromatin immunoprecipitation-chip, cellular response to heat
- ZEO1 (YOL109W), Zeo1p: chromatin immunoprecipitation-chip, cellular response to heat
- SKM1 (YOL113W), putative serine/threonine protein kinase SKM1: chromatin immunoprecipitation-chip, cellular response to heat
- PTH4 (YOL114C), Pth4p: chromatin immunoprecipitation-chip, cellular response to heat
- MCH4 (YOL119C), Mch4p: chromatin immunoprecipitation-chip, cellular response to heat
- TRM13 (YOL125W), tRNA:m4X modification enzyme: chromatin immunoprecipitation-chip, cellular response to heat
- RPL25 (YOL127W), 60S ribosomal protein uL23 RPL25: chromatin immunoprecipitation-chip, cellular response to heat
- GRE2 (YOL151W), methylglyoxal reductase (NADPH-dependent) GRE2: chromatin immunoprecipitation-chip, cellular response to heat
- SGT2 (YOR007C), Sgt2p: chromatin immunoprecipitation-chip, cellular response to heat
- YOR019W, uncharacterized protein: chromatin immunoprecipitation-chip, cellular response to heat
- HSP10 (YOR020C), Hsp10p: chromatin immunoprecipitation-chip, cellular response to heat
- CRS5 (YOR031W), pseudo: chromatin immunoprecipitation-chip, cellular response to heat
- YOR032W-A, uncharacterized protein: chromatin immunoprecipitation-chip, cellular response to heat
- SHE4 (YOR035C), She4p: chromatin immunoprecipitation-chip, cellular response to heat
- PEP12 (YOR036W), SNAP receptor PEP12: chromatin immunoprecipitation-chip, cellular response to heat
- GCY1 (YOR120W), glycerol 2-dehydrogenase (NADP(+)) GCY1: chromatin immunoprecipitation-chip, cellular response to heat
- VPS17 (YOR132W), retromer subunit VPS17: chromatin immunoprecipitation-chip, cellular response to heat
- BAG7 (YOR134W), GTPase-activating protein BAG7: chromatin immunoprecipitation-chip, cellular response to heat
- IDH2 (YOR136W), isocitrate dehydrogenase (NAD(+)) IDH2: chromatin immunoprecipitation-chip, cellular response to heat
- LSC1 (YOR142W), succinate--CoA ligase (GDP-forming) subunit alpha: chromatin immunoprecipitation-chip, cellular response to heat
- PDR5 (YOR153W), ATP-binding cassette multidrug transporter PDR5: chromatin immunoprecipitation-chip, cellular response to heat
- DCS2 (YOR173W), 5'-(N(7)-methyl 5'-triphosphoguanosine)-(mRNA) diphosphatase: chromatin immunoprecipitation-chip, cellular response to heat
- YOR186W, uncharacterized protein: chromatin immunoprecipitation-chip, cellular response to heat
- TUF1 (YOR187W), translation elongation factor Tu: chromatin immunoprecipitation-chip, cellular response to heat
- TOA1 (YOR194C), transcription initiation factor IIA large subunit: chromatin immunoprecipitation-chip, cellular response to heat
- STE13 (YOR219C), Ste13p: chromatin immunoprecipitation-chip, cellular response to heat
- RCN2 (YOR220W), Rcn2p: chromatin immunoprecipitation-chip, cellular response to heat
- HRK1 (YOR267C), putative serine/threonine protein kinase HRK1: chromatin immunoprecipitation-chip, cellular response to heat
- TPO4 (YOR273C), Tpo4p: chromatin immunoprecipitation-chip, cellular response to heat
- RDL1 (YOR285W), thiosulfate sulfurtransferase RDL1: chromatin immunoprecipitation-chip, cellular response to heat
- MPD1 (YOR288C), protein disulfide isomerase MPD1: chromatin immunoprecipitation-chip, cellular response to heat
- YOR289W, uncharacterized protein: chromatin immunoprecipitation-chip, cellular response to heat
- MBF1 (YOR298C-A), multiprotein-bridging factor 1: chromatin immunoprecipitation-chip, cellular response to heat
- FAA1 (YOR317W), long-chain fatty acid-CoA ligase FAA1: chromatin immunoprecipitation-chip, cellular response to heat
- SNC2 (YOR327C), SNAP receptor SNC2: chromatin immunoprecipitation-chip, cellular response to heat
- PYK2 (YOR347C), pyruvate kinase PYK2: chromatin immunoprecipitation-chip, cellular response to heat
- ALD4 (YOR374W), aldehyde dehydrogenase (NADP(+)) ALD4: chromatin immunoprecipitation-chip, cellular response to heat
- ULA1 (YPL003W), Ula1p: chromatin immunoprecipitation-chip, cellular response to heat
- LSP1 (YPL004C), lipid-binding protein LSP1: chromatin immunoprecipitation-chip, cellular response to heat
- NCR1 (YPL006W), sphingolipid transporter: chromatin immunoprecipitation-chip, cellular response to heat
- CIP1 (YPL014W), Cip1p: chromatin immunoprecipitation-chip, cellular response to heat
- HST2 (YPL015C), histone deacetylase HST2: chromatin immunoprecipitation-chip, cellular response to heat
- IRC15 (YPL017C), Irc15p: chromatin immunoprecipitation-chip, cellular response to heat
- SUV3 (YPL029W), ATP-dependent RNA helicase SUV3: chromatin immunoprecipitation-chip, cellular response to heat
- LEE1 (YPL054W), Lee1p: chromatin immunoprecipitation-chip, cellular response to heat
- LGE1 (YPL055C), Lge1p: chromatin immunoprecipitation-chip, cellular response to heat
- LCL1 (YPL056C), Lcl1p: chromatin immunoprecipitation-chip, cellular response to heat
- YPL068C, uncharacterized protein: chromatin immunoprecipitation-chip, cellular response to heat
- GCR1 (YPL075W), transcription regulator GCR1: chromatin immunoprecipitation-chip, cellular response to heat
- YDC1 (YPL087W), alkaline dihydroceramidase: chromatin immunoprecipitation-chip, cellular response to heat
- SSE1 (YPL106C), adenyl-nucleotide exchange factor SSE1: chromatin immunoprecipitation-chip, cellular response to heat
- CAR1 (YPL111W), arginase: chromatin immunoprecipitation-chip, cellular response to heat
- IDI1 (YPL117C), isopentenyl-diphosphate delta-isomerase IDI1: chromatin immunoprecipitation-chip, cellular response to heat
- PXA1 (YPL147W), ATP-binding cassette long-chain fatty acid transporter PXA1: chromatin immunoprecipitation-chip, cellular response to heat
- PEP4 (YPL154C), proteinase A: chromatin immunoprecipitation-chip, cellular response to heat
- PRM4 (YPL156C), pheromone-regulated protein PRM4: chromatin immunoprecipitation-chip, cellular response to heat
- PET20 (YPL159C), Pet20p: chromatin immunoprecipitation-chip, cellular response to heat
- PPQ1 (YPL179W), protein-serine/threonine phosphatase: chromatin immunoprecipitation-chip, cellular response to heat
- UIP4 (YPL186C), Uip4p: chromatin immunoprecipitation-chip, cellular response to heat
- OXR1 (YPL196W), Oxr1p: chromatin immunoprecipitation-chip, cellular response to heat
- CHP1 (YPL225W), ribosome-associated Tef1p biogenesis chaperone CHP1: chromatin immunoprecipitation-chip, cellular response to heat
- CET1 (YPL228W), polynucleotide 5'-phosphatase: chromatin immunoprecipitation-chip, cellular response to heat
- USV1 (YPL230W), Usv1p: chromatin immunoprecipitation-chip, cellular response to heat
- HSP82 (YPL240C), Hsp90 family chaperone HSP82: chromatin immunoprecipitation-chip, cellular response to heat
- YPL247C, uncharacterized protein: chromatin immunoprecipitation-chip, cellular response to heat
- FUM1 (YPL262W), fumarase FUM1: chromatin immunoprecipitation-chip, cellular response to heat
- HAA1 (YPR008W), Haa1p: chromatin immunoprecipitation-chip, cellular response to heat
- ATH1 (YPR026W), alpha,alpha-trehalase ATH1: chromatin immunoprecipitation-chip, cellular response to heat
- CSR2 (YPR030W), Csr2p: chromatin immunoprecipitation-chip, cellular response to heat
- ROX1 (YPR065W), Rox1p: chromatin immunoprecipitation-chip, cellular response to heat
- ASR1 (YPR093C), ubiquitin-protein ligase ASR1: chromatin immunoprecipitation-chip, cellular response to heat
- PIN3 (YPR154W), Pin3p: chromatin immunoprecipitation-chip, cellular response to heat
- CUR1 (YPR158W), Cur1p: chromatin immunoprecipitation-chip, cellular response to heat
- YPR159C-A, uncharacterized protein: chromatin immunoprecipitation-chip, cellular response to heat

Regulator: BUR6
Regulator gene: YER159C, negative cofactor 2 transcription regulator complex subunit BUR6
